cis-2-Methylaconitate (cpd02597) in ModelSEED biochemistry

formula C7H5O6, charge -3, mass 185.0; SMILES C/C(C(=O)[O-])=C(\CC(=O)[O-])C(=O)[O-]; InChIKey NUZLRKBHOBPTQV-ARJAWSKDSA-K

Synonyms: (1Z)-1-methylprop-1-ene-1,2,3-tricarboxylate; (2Z)-but-2-ene-1,2,3-tricarboxylate; (Z)-But-2-ene-1,2,3-tricarboxylate; (Z)-but-2-ene-1,2,3-tricarboxylate; 2-methyl-cis-aconitate; 2-methyl-cis-aconitase; 2-methylaconitate

KEGG C04225; MetaCyc CPD-1136; ChEBI 57872; BiGG 2mcacn

Formed in:
- 2-Methylcitrate <=> H2O + cis-2-Methylaconitate (rxn03060, EC 4.2.1.79)
- Methylisocitrate <=> H2O + cis-2-Methylaconitate (rxn03061, EC 4.2.1.99)
- (2S,3S)-2-hydroxybutane-1,2,3-tricarboxylate <=> H2O + cis-2-Methylaconitate (rxn17391, EC 4.2.1.79)
- 2-methyl-trans-aconitate <=> cis-2-Methylaconitate (rxn25278)
- cis-2-Methylaconitate [inside] <=> cis-2-Methylaconitate [outside] (rxn32077)
- 2-methylcitrate <=> H2O + cis-2-Methylaconitate (rxn54298)
- 3-hydroxybutane-1,2,3-tricarboxylate <=> H2O + cis-2-Methylaconitate (rxn54299)